ykoK regulon
Proteus mirabilis HI4320, RegPrecise 3

Biological process: Magnesium homeostasis
Effector: Magnesium ion, (Mg2+)
Regulator family: RF00380
Regulog: ykoK - Enterobacteriales
Regulator type: RNA regulatory element
Size: 1 genes in 1 operons
Method: comparative genomics reconstruction; positions are relative to the first gene's start codon

Regulated operons:
- mgtE. Element: TGCAGTATCTCGTTA... at -249 (score 131.5). Genes: mgtE (PMI2109): Magnesium transporter.
